Reaction: S-nitrosoglutathione + NADPH = GSN + NADP(+)
Not balanced or not checked.
Compounds:
- S-nitrosoglutathione (MNXM1095288; chebi:145544), C10H15N4O7S, charge -1, SMILES [NH3+][C@@H](CCC(=O)N[C@@H](CSN=O)C(=O)NCC(=O)[O-])C(=O)[O-]
- NADPH (MNXM738702; chebi:57783), C21H26N7O17P3, charge -4, SMILES NC(=O)C1=CN([C@@H]2O[C@H](COP(=O)([O-])OP(=O)([O-])OC[C@H]3O[C@@H](N4C=NC5=C4N=CN=C5N)[C@H](OP(=O)([O-])[O-])[C@@H]3O)[C@@H](O)[C@H]2O)C=CC1
- GSN (MNXM167876; sabiorkM:26956)
- NADP(+) (MNXM5; chebi:58349), C21H25N7O17P3, charge -3, SMILES NC(=O)C1=CC=C[N+]([C@@H]2O[C@H](COP(=O)([O-])OP(=O)([O-])OC[C@H]3O[C@@H](N4C=NC5=C4N=CN=C5N)[C@H](OP(=O)([O-])[O-])[C@@H]3O)[C@@H](O)[C@H]2O)=C1

The same reaction in each source database:
- SABIO-RK: H+ + NADPH + S-Nitrosoglutathione = NADP+ + GSN

Names: carbonyl reductase (NADPH)
EC numbers: 1.1.1.184 (carbonyl reductase (NADPH))
Source identifiers: SABIO-RK 11757
MetaNetX MNXR130770
